Reactions of EC class 3.1.3 outside named pathways (BKMS-react) (part 2 of 2)

123. L-glyceraldehyde 3-phosphate + H2O = L-glyceraldehyde + phosphate
   enzyme:  (EC 3.1.3)
   note: natural substrates
   ids: MetaCyc RXN0-7251
124. [(3S,4R)-4-(octanoyl)-5-oxooxolan-3-yl]methyl phosphate + H2O = 6-dehydro-SCB2 + phosphate
   enzyme:  (EC 3.1.3)
   note: natural substrates
   ids: MetaCyc RXN1UA-61
125. [(3S,4R)-4-(6-methyloctanoyl)-5-oxooxolan-3-yl]methyl phosphate + H2O = 6-dehydro-SCB3 + phosphate
   enzyme:  (EC 3.1.3)
   note: natural substrates
   ids: MetaCyc RXN1UA-63
126. 1-phosphatidyl-1D-myo-inositol 1,3,4,5-tetrakisphosphate + H2O = 1-phosphatidyl-1D-myo-inositol 1,3,4-trisphosphate + phosphate
   enzyme: phosphatidylinositol-3,4,5-trisphosphate 5-phosphatase (EC 3.1.3.86)
   note: natural substrates, generic
   ids: BRENDA BS415523
127. 2,3-dioxohexyl phosphate + H2O = 1,2-dihydroxy-3-oxo-hex-1-ene + phosphate
   enzyme: 2-hydroxy-3-keto-5-methylthiopentenyl-1-phosphate phosphatase (EC 3.1.3.87)
   note: natural substrates
   ids: BRENDA BS417840
128. phosphorylated securin + H2O = securin + phosphate
   enzyme: protein-serine/threonine phosphatase (EC 3.1.3.16)
   note: natural substrates, generic
   ids: BRENDA BS398992
129. palmitoyl-sn-glycerol 3-phosphate + H2O = palmitoyl-sn-glycerol + phosphate
   enzyme: 2-lysophosphatidate phosphatase (EC 3.1.3.106)
   note: natural substrates
   ids: BRENDA BS448832
130. D-myo-inositol 3,4-bisphosphate + H2O = D-myo-inositol 4-phosphate + phosphate
   enzyme: phosphatidylinositol-3,4-bisphosphate 4-phosphatase (EC 3.1.3.66)
   note: natural substrates
   ids: BRENDA BS360966
131. phosphatidylinositol 3,5-bisphosphate + H2O = phosphatidylinositol 5-phosphate + phosphate
   enzyme: phosphatidylinositol-3-phosphatase (EC 3.1.3.64)
   note: natural substrates, generic
   ids: BRENDA BS360964
132. 1,2-dioleoyl-sn-glycerol-3 phosphate = 1,2-dioleoyl-sn-glycerol + phosphate
   enzyme: phosphatidate phosphatase (EC 3.1.3.4)
   note: natural substrates
   ids: BRENDA BS390282
133. 2-O-[2-O-(alpha-D-mannopyranosyl)-alpha-D-glucopyranosyl]-3-phospho-D-glycerate + H2O = 2-O-[2-O-(alpha-D-mannopranosyl)-alpha-D-glucopyranosyl]-D-glycerate + phosphate
   enzyme: mannosylglucosyl-3-phosphoglycerate phosphatase (EC 3.1.3.B8)
   note: natural substrates
   ids: BRENDA BR49487
134. fructose-6-phosphate,2-kinase:fructose-2,6-bisphosphatase + H2O = fructose-6-phosphate,2-kinase:fructose-2,6-bisphosphatase + phosphate
   enzyme: protein-serine/threonine phosphatase (EC 3.1.3.16)
   note: natural substrates, protein
   ids: BRENDA BS369735
135. 2-O-(alpha-D-glucopyranosyl)-3-phospho-D-glycerate + H2O = 2-O-(alpha-D-glucosyl)-D-glycerate + phosphate
   enzyme: glucosyl-3-phosphoglycerate phosphatase (EC 3.1.3.85)
   note: natural substrates
   ids: BRENDA BS410689
136. phosphorylated glycogen phosphorylase a + H2O = glycogen phosphorylase a + phosphate
   enzyme: protein-serine/threonine phosphatase (EC 3.1.3.16); [hydroxymethylglutaryl-CoA reductase (NADPH)]-phosphatase (EC 3.1.3.47)
   note: natural substrates
   ids: BRENDA BS410848
137. oleoyl-sn-glycerol 3-phosphate + H2O = oleoyl-sn-glycerol + phosphate
   enzyme: 2-lysophosphatidate phosphatase (EC 3.1.3.106)
   note: natural substrates
   ids: BRENDA BS448826
138. D-xylitol-5-phosphate + H2O = D-xylitol + phosphate
   enzyme: sugar-terminal-phosphatase (EC 3.1.3.58)
   note: natural substrates
   ids: BRENDA BS360899
139. 12-phosphonooxyoctadecanoic acid + H2O = 12-hydroxyoctadecanoic acid + phosphate
   enzyme: lipid-phosphate phosphatase (EC 3.1.3.76)
   note: natural substrates
   ids: BRENDA BS378376
140. carbamoyl phosphate + H2O = carbamate + phosphate
   enzyme: acid phosphatase (EC 3.1.3.2)
   note: natural substrates
   ids: BRENDA BS93363
141. 2-hydroxy-3-oxo-hex-1-enyl phosphate + H2O = 1,2-dihydroxy-3-oxo-1-hexene + phosphate
   enzyme: 2-hydroxy-3-keto-5-methylthiopentenyl-1-phosphate phosphatase (EC 3.1.3.87)
   note: natural substrates
   ids: BRENDA BS417842
142. phosphatidylinositol 3,4,5-trisphosphate + H2O = phosphatidylinositol 3,5-bisphosphate + phosphate
   enzyme: phosphatidylinositol-4,5-bisphosphate 4-phosphatase (EC 3.1.3.78)
   note: natural substrates, generic
   ids: BRENDA BS402838
143. a 2-acyl-sn-glycerol 3-phosphate + H2O = a 2-acyl-sn-glycerol + phosphate
   enzyme: sn-2-glycerol-3-phosphate phosphatase (EC 3.1.3.B13)
   note: natural substrates, generic
   ids: BRENDA BR50685
144. 7-methylguanosine 5'-diphosphate + H2O = 7-methylguanosine 5'-phosphate + phosphate
   enzyme: 5'-nucleotidase (EC 3.1.3.5)
   note: natural substrates
   ids: BRENDA BS415579
145. phosphocasein + H2O = casein + phosphate
   enzyme: protein-serine/threonine phosphatase (EC 3.1.3.16)
   note: natural substrates, generic
   ids: BRENDA BS93216
146. phosphorylated myosin + H2O = myosin + phosphate
   enzyme: [myosin-light-chain] phosphatase (EC 3.1.3.53)
   note: natural substrates
   ids: BRENDA BS360872
147. 1D-myo-inositol 3,5-bisphosphate + H2O = 1D-myo-inositol 3-phosphate + phosphate
   enzyme: inositol-polyphosphate 5-phosphatase (EC 3.1.3.56)
   note: natural substrates
   ids: BRENDA BS429134
148. phosphorylated ERK1 + H2O = ERK1 + phosphate
   enzyme: protein-serine/threonine phosphatase (EC 3.1.3.16); protein-tyrosine-phosphatase (EC 3.1.3.48)
   note: natural substrates
   ids: BRENDA BS380711
149. phosphorylated rhodopsin + H2O = rhodopsin + phosphate
   enzyme: protein-serine/threonine phosphatase (EC 3.1.3.16)
   note: natural substrates, generic
   ids: BRENDA BS371104
150. phosphorylated RNA polymerase II + H2O = RNA polymerase II + phosphate
   enzyme: protein-serine/threonine phosphatase (EC 3.1.3.16)
   note: natural substrates
   ids: BRENDA BS371105
151. phosphorylated p38 + H2O = p38 + phosphate
   enzyme: protein-serine/threonine phosphatase (EC 3.1.3.16)
   note: natural substrates
   ids: BRENDA BS371097
152. phosphorylated p53 + H2O = p53 + phosphate
   enzyme: protein-serine/threonine phosphatase (EC 3.1.3.16)
   note: natural substrates
   ids: BRENDA BS380719
153. phosphorylated c-Myc + H2O = c-Myc + phosphate
   enzyme: protein-serine/threonine phosphatase (EC 3.1.3.16)
   note: natural substrates
   ids: BRENDA BS380707
154. phosphorylated Cav1.2 + H2O = Cav1.2 + phosphate
   enzyme: protein-serine/threonine phosphatase (EC 3.1.3.16)
   note: natural substrates
   ids: BRENDA BS380709
155. phosphorylated Raf1 + H2O = Raf-1 + phosphate
   enzyme: protein-serine/threonine phosphatase (EC 3.1.3.16)
   note: natural substrates
   ids: BRENDA BS380721
156. phosphorylated epidermal growth factor receptor + H2O = epidermal growth factor receptor + phosphate
   enzyme: protein-tyrosine-phosphatase (EC 3.1.3.48)
   note: natural substrates
   ids: BRENDA BS382564
157. phosphorylated AMP-activated protein kinase + H2O = AMP-activated protein kinase + phosphate
   enzyme: protein-tyrosine-phosphatase (EC 3.1.3.48)
   note: natural substrates
   ids: BRENDA BS410721
158. phosphorylated myosin-light chain kinase + H2O = myosin light-chain kinase + phosphate
   enzyme: [myosin-light-chain] phosphatase (EC 3.1.3.53)
   note: natural substrates
   ids: BRENDA BS360871
159. phosphorylated phosphorylase kinase + H2O = phosphorylase kinase + phosphate
   enzyme: protein-serine/threonine phosphatase (EC 3.1.3.16); [myosin-light-chain] phosphatase (EC 3.1.3.53)
   note: natural substrates
   ids: BRENDA BS360876
160. phospho-Cdk2 + H2O = Cdk6 + phosphate
   enzyme: protein-serine/threonine phosphatase (EC 3.1.3.16)
   note: natural substrates
   ids: BRENDA BS371094
161. phospho-Cdk6 + H2O = Cdk6 + phosphate
   enzyme: protein-serine/threonine phosphatase (EC 3.1.3.16)
   note: natural substrates
   ids: BRENDA BS371095
162. phospho-MKK + H2O = MKK + phosphate
   enzyme: protein-serine/threonine phosphatase (EC 3.1.3.16)
   note: natural substrates
   ids: BRENDA BS371096
163. phospho-TAK1 + H2O = TAK1 + phosphate
   enzyme: protein-serine/threonine phosphatase (EC 3.1.3.16)
   note: natural substrates
   ids: BRENDA BS371098
164. phosphoprotein phosphatase + H2O = protein + phosphate
   enzyme: [glycogen-synthase-D] phosphatase (EC 3.1.3.42)
   note: natural substrates, protein
   ids: BRENDA BS371101
165. phosphorylated DNA-dependent protein kinase + H2O = DNA-dependent protein kinase + phosphate
   enzyme: protein-serine/threonine phosphatase (EC 3.1.3.16)
   note: natural substrates, generic, protein
   ids: BRENDA BS371102
166. phosphorylated phosphoenolpyruvate carboxylase + H2O = phosphoenolpyruvate carboxylase + phosphate
   enzyme: protein-serine/threonine phosphatase (EC 3.1.3.16)
   note: natural substrates, protein
   ids: BRENDA BS371103
167. phosphorylated nucleoside-diphosphate kinase + H2O = nucleoside-diphosphate kinase + phosphate
   enzyme: protein-serine/threonine phosphatase (EC 3.1.3.16)
   note: natural substrates, generic, protein
   ids: BRENDA BS378726
168. phosphocaveolin-1 + H2O = caveolin-1 + phosphate
   enzyme: protein-tyrosine-phosphatase (EC 3.1.3.48)
   note: natural substrates
   ids: BRENDA BS380705
169. phosphorylated alpha-actinin + H2O = alpha-actinin + phosphate
   enzyme: protein-tyrosine-phosphatase (EC 3.1.3.48)
   note: natural substrates
   ids: BRENDA BS380706
170. phosphorylated Ca2+/calmodulin-dependent protein kinase II + H2O = Ca2+/calmodulin-dependent protein kinase II + phosphate
   enzyme: protein-serine/threonine phosphatase (EC 3.1.3.16)
   note: natural substrates
   ids: BRENDA BS380708
171. phosphorylated CD3 epsilon + H2O = CD3 epsilon + phosphate
   enzyme: protein-tyrosine-phosphatase (EC 3.1.3.48)
   note: natural substrates
   ids: BRENDA BS380710
172. phosphorylated histone deacetylase 3 + H2O = histone deacetylase 3 + phosphate
   enzyme: protein-serine/threonine phosphatase (EC 3.1.3.16)
   note: natural substrates
   ids: BRENDA BS380713
173. phosphorylated IkappaB kinase + H2O = IkappaB kinase + phosphate
   enzyme: protein-serine/threonine phosphatase (EC 3.1.3.16)
   note: natural substrates
   ids: BRENDA BS380714
174. phosphorylated Lck + H2O = Lck + phosphate
   enzyme: protein-tyrosine-phosphatase (EC 3.1.3.48)
   note: natural substrates
   ids: BRENDA BS380715
175. phosphorylated p130 Crk-associated substrate + H2O = p130 Crk-associated substrate + phosphate
   enzyme: protein-tyrosine-phosphatase (EC 3.1.3.48)
   note: natural substrates, generic, protein
   ids: BRENDA BS380717
176. phosphorylated p38alpha + H2O = p38alpha + phosphate
   enzyme: protein-serine/threonine phosphatase (EC 3.1.3.16)
   note: natural substrates
   ids: BRENDA BS380718
177. phosphorylated pRb protein + H2O = pRb protein + phosphate
   enzyme: protein-serine/threonine phosphatase (EC 3.1.3.16)
   note: natural substrates
   ids: BRENDA BS380720
178. phosphorylated T cell antigen receptor zeta + H2O = T cell antigen receptor zeta + phosphate
   enzyme: protein-tyrosine-phosphatase (EC 3.1.3.48)
   note: natural substrates, protein
   ids: BRENDA BS380722
179. phosphorylated valosin containing protein + H2O = valosin containing protein + phosphate
   enzyme: protein-tyrosine-phosphatase (EC 3.1.3.48)
   note: natural substrates
   ids: BRENDA BS380723
180. phosphorylated Vav + H2O = Vav + phosphate
   enzyme: protein-tyrosine-phosphatase (EC 3.1.3.48)
   note: natural substrates
   ids: BRENDA BS380724
181. phosphorylated Zap70 + H2O = Zap70 + phosphate
   enzyme: protein-tyrosine-phosphatase (EC 3.1.3.48)
   note: natural substrates
   ids: BRENDA BS380725
182. phospho-PA3347 + H2O = PA3347 + phosphate
   enzyme: protein-serine/threonine phosphatase (EC 3.1.3.16)
   note: natural substrates
   ids: BRENDA BS398985
183. phosphorylated cyclin G1 + H2O = cyclin G1 + phosphate
   enzyme: protein-serine/threonine phosphatase (EC 3.1.3.16)
   note: natural substrates
   ids: BRENDA BS398988
184. phosphorylated Gln3 + H2O = Gln3 + phosphate
   enzyme: protein-tyrosine-phosphatase (EC 3.1.3.48)
   note: natural substrates
   ids: BRENDA BS398989
185. phosphorylated H2AX + H2O = H2AX + phosphate
   enzyme: protein-serine/threonine phosphatase (EC 3.1.3.16)
   note: natural substrates
   ids: BRENDA BS398990
186. paxilin tyrosine phosphate + H2O = paxilin tyrosine + phosphate
   enzyme: protein-tyrosine-phosphatase (EC 3.1.3.48)
   note: natural substrates
   ids: BRENDA BS410928
187. phosphotyrosyl-STAT3 + H2O = STAT3 + phosphate
   enzyme: protein-tyrosine-phosphatase (EC 3.1.3.48)
   note: natural substrates
   ids: BRENDA BS410940
188. phosphorylated Cbp1 + H2o = Cbp1 + phosphate
   enzyme: protein-serine/threonine phosphatase (EC 3.1.3.16)
   note: natural substrates, protein
   ids: BRENDA BS370887
189. phosphorylated IGF-I receptor + H2O = IGF-I receptor + phosphate
   enzyme: protein-tyrosine-phosphatase (EC 3.1.3.48)
   note: natural substrates, protein
   ids: BRENDA BS410860
190. phosphorylated ILK1 + H2O = ILK1 + phosphate
   enzyme: protein-serine/threonine phosphatase (EC 3.1.3.16)
   note: natural substrates, protein
   ids: BRENDA BS370987
191. phosphorylated lamban + H2O = lamban + phosphate
   enzyme: protein-serine/threonine phosphatase (EC 3.1.3.16)
   note: natural substrates, protein
   ids: BRENDA BS410939
192. phosphorylated protein kinase Hs11 + H2O = protein kinase Hs11 + phosphate
   enzyme: protein-serine/threonine phosphatase (EC 3.1.3.16)
   note: natural substrates
   ids: BRENDA BS371132
193. phosphorylated Prz1 + H2o = Prz1 + phosphate
   enzyme: protein-serine/threonine phosphatase (EC 3.1.3.16)
   note: natural substrates, protein
   ids: BRENDA BS371134
194. phosphorylated Raf-1 kinase + H2O = Raf 1 kinase + phosphate
   enzyme: protein-serine/threonine phosphatase (EC 3.1.3.16)
   note: natural substrates, protein
   ids: BRENDA BS410982
195. phosphorylated spliceosome-associated protein 155 + H2O = spliceosome-associated protein 155 + phosphate
   enzyme: protein-serine/threonine phosphatase (EC 3.1.3.16)
   note: natural substrates
   ids: BRENDA BS411020
196. phosphorylated STAT1c + H2O = STAT1c + phosphate
   enzyme: protein-tyrosine-phosphatase (EC 3.1.3.48)
   note: natural substrates, protein
   ids: BRENDA BS411022
197. phosphorylated Tcn1/Crz1 + H2O = Tcn1/Crz1 + phosphate
   enzyme: protein-serine/threonine phosphatase (EC 3.1.3.16)
   note: natural substrates, protein
   ids: BRENDA BS371185
198. phosphopyruvate kinase + H2O = pyruvate kinase + phosphate
   enzyme: protein-serine/threonine phosphatase (EC 3.1.3.16)
   note: natural substrates
   ids: BRENDA BS93218
199. Y527-phosphorylated Src + H2O = Src + phosphate
   enzyme: protein-tyrosine-phosphatase (EC 3.1.3.48)
   note: natural substrates
   ids: BRENDA BS380780
200. 2-phospho-3-sulfolactate + H2O = 3-sulfolactate + phosphate
   enzyme: 2-phosphosulfolactate phosphatase (EC 3.1.3.71)
   note: natural substrates
   ids: BRENDA BS370191
201. a RNA 2',3'-cyclic phosphate end + H2O = a RNA 3'-phosphate + phosphate
   enzyme: polynucleotide 3'-phosphatase (EC 3.1.3.32)
   note: natural substrates, generic, nucleotide
   ids: BRENDA BS429170
202. phosphorylated Ebola virus VP30 protein + H2O = Ebola virus VP30 protein + phosphate
   enzyme: protein-serine/threonine phosphatase (EC 3.1.3.16)
   note: natural substrates, generic, protein
   ids: BRENDA BS429365
203. phosphorylated High mobility group box 1 protein + H2O = High mobility group box 1 protein + phosphate
   enzyme: protein-serine/threonine phosphatase (EC 3.1.3.16)
   note: natural substrates, protein
   ids: BRENDA BS429366
204. phosphorylated penicillin-binding protein + H2O = penicillin-binding protein + phosphate
   enzyme: protein-serine/threonine phosphatase (EC 3.1.3.16)
   note: natural substrates, protein
   ids: BRENDA BS429367
205. phosphorylated serine/threonine protein kinase + H2O = serine/threonine protein kinase + phosphate
   enzyme: protein-serine/threonine phosphatase (EC 3.1.3.16)
   note: natural substrates, protein
   ids: BRENDA BS429368
206. [insulin receptor kinase]-tyrosine phosphate + H2O = [insulin receptor kinase]-tyrosine + phosphate
   enzyme: protein-tyrosine-phosphatase (EC 3.1.3.48)
   note: natural substrates, protein
   ids: BRENDA BS429428
207. [AKT1 protein]-serine/threonine phosphate + H2O = [AKT1 protein]-serine/threonine + phosphate
   enzyme: protein-serine/threonine phosphatase (EC 3.1.3.16)
   note: natural substrates
   ids: BRENDA BS446382
208. [anti-anti-sigma factor SpoIIAA]-serine/threonine phosphate + H2O = [anti-anti-sigma factor SpoIIAA]-serine/threonine + phosphate
   enzyme: protein-serine/threonine phosphatase (EC 3.1.3.16)
   note: natural substrates
   ids: BRENDA BS446384
209. [anti-sigma factor antagonist protein]-serine/threonine phosphate + H2O = [anti-sigma factor antagonist protein]-serine/threonine + phosphate
   enzyme: protein-serine/threonine phosphatase (EC 3.1.3.16)
   note: natural substrates
   ids: BRENDA BS446385
210. [aquaporin-2]-serine/threonine phosphate + H2O = [aquaporin-2]-serine/threonine + phosphate
   enzyme: protein-serine/threonine phosphatase (EC 3.1.3.16)
   note: natural substrates
   ids: BRENDA BS446386
211. [ATP synthase]-tyrosine phosphate + H2O = [ATP synthase]-tyrosine + phosphate
   enzyme: protein-tyrosine-phosphatase (EC 3.1.3.48)
   note: natural substrates
   ids: BRENDA BS446387
212. [ComD]-serine/threonine phosphate + H2O = [ComD]-serine/threonine + phosphate
   enzyme: protein-serine/threonine phosphatase (EC 3.1.3.16)
   note: natural substrates
   ids: BRENDA BS446389
213. [CpG]-serine/threonine phosphate + H2O = [CpG]-serine/threonine + phosphate
   enzyme: protein-serine/threonine phosphatase (EC 3.1.3.16)
   note: natural substrates
   ids: BRENDA BS446390
214. [cytosolic 6-phosphofructokinase]-tyrosine phosphate + H2O = [cytosolic 6-phosphofructokinase]-tyrosine + phosphate
   enzyme: protein-tyrosine-phosphatase (EC 3.1.3.48)
   note: natural substrates
   ids: BRENDA BS446391
215. [diguanylate cyclase TpbB]-tyrosine phosphate + H2O = [diguanylate cyclase TpbB]-tyrosine + phosphate
   enzyme: protein-tyrosine-phosphatase (EC 3.1.3.48)
   note: natural substrates
   ids: BRENDA BS446392
216. [DivIVA]-serine/threonine phosphate + H2O = [DivIVA]-serine/threonine + phosphate
   enzyme: protein-serine/threonine phosphatase (EC 3.1.3.16)
   note: natural substrates
   ids: BRENDA BS446393
217. [EF-G translation factor]-serine/threonine phosphate + H2O = [EF-G translation factor]-serine/threonine + phosphate
   enzyme: protein-serine/threonine phosphatase (EC 3.1.3.16)
   note: natural substrates
   ids: BRENDA BS446394
218. [EF-Tu translation factor]-serine/threonine phosphate + H2O = [EF-Tu translation factor]-serine/threonine + phosphate
   enzyme: protein-serine/threonine phosphatase (EC 3.1.3.16)
   note: natural substrates
   ids: BRENDA BS446395
219. [elongation factor 2alpha]-serine/threonine phosphate + H2O = [elongation factor 2alpha]-serine/threonine + phosphate
   enzyme: protein-serine/threonine phosphatase (EC 3.1.3.16)
   note: natural substrates
   ids: BRENDA BS446396
220. [EmbR]-serine/threonine phosphate + H2O = [EmbR]-serine/threonine + phosphate
   enzyme: protein-serine/threonine phosphatase (EC 3.1.3.16)
   note: natural substrates
   ids: BRENDA BS446397
221. [epidermal growth factor receptor 2]-tyrosine phosphate + H2O = [epidermal growth factor receptor 2]-tyrosine + phosphate
   enzyme: protein-tyrosine-phosphatase (EC 3.1.3.48)
   note: natural substrates
   ids: BRENDA BS446398
222. [epidermal growth factor receptor]-tyrosine phosphate + H2O = [epidermal growth factor receptor]-tyrosine + phosphate
   enzyme: protein-tyrosine-phosphatase (EC 3.1.3.48)
   note: natural substrates
   ids: BRENDA BS446399
223. [Eps15 peptide]-tyrosine phosphate + H2O = [Eps15 peptide]-tyrosine + phosphate
   enzyme: protein-tyrosine-phosphatase (EC 3.1.3.48)
   note: natural substrates
   ids: BRENDA BS446400
224. [FHA-1]-serine/threonine phosphate + H2O = [FHA-1]-serine/threonine + phosphate
   enzyme: protein-serine/threonine phosphatase (EC 3.1.3.16)
   note: natural substrates
   ids: BRENDA BS446401
225. [FHA-1]-tyrosine phosphate + H2O = [FHA-1]-tyrosine + phosphate
   enzyme: protein-tyrosine-phosphatase (EC 3.1.3.48)
   note: natural substrates
   ids: BRENDA BS446402
226. [FYN kinase]-tyrosine phosphate + H2O = [FYN kinase]-tyrosine + phosphate
   enzyme: protein-tyrosine-phosphatase (EC 3.1.3.48)
   note: natural substrates
   ids: BRENDA BS446403
227. [GraR]-serine/threonine phosphate + H2O = [GraR]-serine/threonine + phosphate
   enzyme: protein-serine/threonine phosphatase (EC 3.1.3.16)
   note: natural substrates
   ids: BRENDA BS446404
228. [HPr kinase]-serine/threonine phosphate + H2O = [HPr kinase]-serine/threonine + phosphate
   enzyme: protein-serine/threonine phosphatase (EC 3.1.3.16)
   note: natural substrates
   ids: BRENDA BS446405
229. [HPr protein]-serine/threonine phosphate + H2O = [HPr protein]-serine/threonine + phosphate
   enzyme: protein-serine/threonine phosphatase (EC 3.1.3.16)
   note: natural substrates
   ids: BRENDA BS446406
230. [MAP1B protein]-serine/threonine phosphate + H2O = [MAP1B protein]-serine/threonine + phosphate
   enzyme: protein-serine/threonine phosphatase (EC 3.1.3.16)
   note: natural substrates
   ids: BRENDA BS446407
231. [MAP2 protein]-serine/threonine phosphate + H2O = [MAP2 protein]-serine/threonine + phosphate
   enzyme: protein-serine/threonine phosphatase (EC 3.1.3.16)
   note: natural substrates
   ids: BRENDA BS446408
232. [MapZ]-serine/threonine phosphate + H2O = [MapZ]-serine/threonine + phosphate
   enzyme: protein-serine/threonine phosphatase (EC 3.1.3.16)
   note: natural substrates
   ids: BRENDA BS446409
233. [MgrA]-serine/threonine phosphate + H2O = [MgrA]-serine/threonine + phosphate
   enzyme: protein-serine/threonine phosphatase (EC 3.1.3.16)
   note: natural substrates
   ids: BRENDA BS446410
234. [MurC]-serine/threonine phosphate + H2O = [MurC]-serine/threonine + phosphate
   enzyme: protein-serine/threonine phosphatase (EC 3.1.3.16)
   note: natural substrates
   ids: BRENDA BS446411
235. [P-HLP]-serine/threonine phosphate + H2O = [P-HLP]-serine/threonine + phosphate
   enzyme: protein-serine/threonine phosphatase (EC 3.1.3.16)
   note: natural substrates
   ids: BRENDA BS446412
236. [P35]-serine/threonine phosphate + H2O = [P35]-serine/threonine + phosphate
   enzyme: protein-serine/threonine phosphatase (EC 3.1.3.16)
   note: natural substrates
   ids: BRENDA BS446413
237. [PapA5]-serine/threonine phosphate + H2O = [PapA5]-serine/threonine + phosphate
   enzyme: protein-serine/threonine phosphatase (EC 3.1.3.16)
   note: natural substrates
   ids: BRENDA BS446414
238. [PBPA]-serine/threonine phosphate + H2O = [PBPA]-serine/threonine + phosphate
   enzyme: protein-serine/threonine phosphatase (EC 3.1.3.16)
   note: natural substrates
   ids: BRENDA BS446415
239. [Pkn5]-serine/threonine phosphate + H2O = [Pkn5]-serine/threonine + phosphate
   enzyme: protein-serine/threonine phosphatase (EC 3.1.3.16)
   note: natural substrates
   ids: BRENDA BS446416
240. [PknA]-serine/threonine phosphate + H2O = [PknA]-serine/threonine + phosphate
   enzyme: protein-serine/threonine phosphatase (EC 3.1.3.16)
   note: natural substrates
   ids: BRENDA BS446417
241. [PknB]-serine/threonine phosphate + H2O = [PknB]-serine/threonine + phosphate
   enzyme: protein-serine/threonine phosphatase (EC 3.1.3.16)
   note: natural substrates
   ids: BRENDA BS446418
242. [PknH]-serine/threonine phosphate + H2O = [PknH]-serine/threonine + phosphate
   enzyme: protein-serine/threonine phosphatase (EC 3.1.3.16)
   note: natural substrates
   ids: BRENDA BS446419
243. [PknJ]-serine/threonine phosphate + H2O = [PknJ]-serine/threonine + phosphate
   enzyme: protein-serine/threonine phosphatase (EC 3.1.3.16)
   note: natural substrates
   ids: BRENDA BS446420
244. [PpaC]-serine/threonine phosphate + H2O = [PpaC]-serine/threonine + phosphate
   enzyme: protein-serine/threonine phosphatase (EC 3.1.3.16)
   note: natural substrates
   ids: BRENDA BS446421
245. [PrkC]-serine/threonine phosphate + H2O = [PrkC]-serine/threonine + phosphate
   enzyme: protein-serine/threonine phosphatase (EC 3.1.3.16)
   note: natural substrates
   ids: BRENDA BS446422
246. [PrkD]-serine/threonine phosphate + H2O = [PrkD]-serine/threonine + phosphate
   enzyme: protein-serine/threonine phosphatase (EC 3.1.3.16)
   note: natural substrates
   ids: BRENDA BS446423
247. [PrkG]-serine/threonine phosphate + H2O = [PrkG]-serine/threonine + phosphate
   enzyme: protein-serine/threonine phosphatase (EC 3.1.3.16)
   note: natural substrates
   ids: BRENDA BS446424
248. [protein I-1]-serine/threonine phosphate + H2O = [protein I-1]-serine/threonine + phosphate
   enzyme: protein-serine/threonine phosphatase (EC 3.1.3.16)
   note: natural substrates
   ids: BRENDA BS446425
249. [protein]-serine/threonine phosphate + H2O = [protein]-serine/threonine + phosphate
   enzyme: protein-serine/threonine phosphatase (EC 3.1.3.16)
   note: natural substrates
   ids: BRENDA BS446434
250. [protein]-tyrosine phosphate + H2O = [protein]-tyrosine + phosphate
   enzyme: protein-tyrosine-phosphatase (EC 3.1.3.48)
   note: natural substrates
   ids: BRENDA BS446435
251. [PurA]-serine/threonine phosphate + H2O = [PurA]-serine/threonine + phosphate
   enzyme: protein-serine/threonine phosphatase (EC 3.1.3.16)
   note: natural substrates
   ids: BRENDA BS446436
252. [PykA]-serine/threonine phosphate + H2O = [PykA]-serine/threonine + phosphate
   enzyme: protein-serine/threonine phosphatase (EC 3.1.3.16)
   note: natural substrates
   ids: BRENDA BS446437
253. [RitR]-serine/threonine phosphate + H2O = [RitR]-serine/threonine + phosphate
   enzyme: protein-serine/threonine phosphatase (EC 3.1.3.16)
   note: natural substrates
   ids: BRENDA BS446438
254. [RR06]-serine/threonine phosphate + H2O = [RR06]-serine/threonine + phosphate
   enzyme: protein-serine/threonine phosphatase (EC 3.1.3.16)
   note: natural substrates
   ids: BRENDA BS446439
255. [RsbS]-serine/threonine phosphate + H2O = [RsbS]-serine/threonine + phosphate
   enzyme: phosphoserine phosphatase (EC 3.1.3.3)
   note: natural substrates
   ids: BRENDA BS446440
256. [RsbV]-serine/threonine phosphate + H2O = [RsbV]-serine/threonine + phosphate
   enzyme: phosphoserine phosphatase (EC 3.1.3.3)
   note: natural substrates
   ids: BRENDA BS446441
257. [Rv0019c]-serine/threonine phosphate + H2O = [Rv0019c]-serine/threonine + phosphate
   enzyme: protein-serine/threonine phosphatase (EC 3.1.3.16)
   note: natural substrates
   ids: BRENDA BS446442
258. [S-adenosylhomocysteine hydrolase]-serine/threonine phosphate + H2O = [S-adenosylhomocysteine hydrolase]-serine/threonine + phosphate
   enzyme: protein-serine/threonine phosphatase (EC 3.1.3.16)
   note: natural substrates
   ids: BRENDA BS446443
259. [SP-STK kinase]-serine/threonine phosphate + H2O = [SP-STK kinase]-serine/threonine + phosphate
   enzyme: protein-serine/threonine phosphatase (EC 3.1.3.16)
   note: natural substrates
   ids: BRENDA BS446444
260. [SP-STK]-serine/threonine phosphate + H2O = [SP-STK]-serine/threonine + phosphate
   enzyme: protein-serine/threonine phosphatase (EC 3.1.3.16)
   note: natural substrates
   ids: BRENDA BS446445
261. [Stk1]-serine/threonine phosphate + H2O = [Stk1]-serine/threonine + phosphate
   enzyme: protein-serine/threonine phosphatase (EC 3.1.3.16)
   note: natural substrates
   ids: BRENDA BS446447
262. [StkP]-serine/threonine phosphate + H2O = [StkP]-serine/threonine + phosphate
   enzyme: protein-serine/threonine phosphatase (EC 3.1.3.16)
   note: natural substrates
   ids: BRENDA BS446448
263. [Stk]-serine/threonine phosphate + H2O = [Stk]-serine/threonine + phosphate
   enzyme: protein-serine/threonine phosphatase (EC 3.1.3.16)
   note: natural substrates
   ids: BRENDA BS446449
264. [sulfide quinone oxidoreductase]-tyrosine phosphate + H2O = [sulfide quinone oxidoreductase]-tyrosine + phosphate
   enzyme: protein-tyrosine-phosphatase (EC 3.1.3.48)
   note: natural substrates
   ids: BRENDA BS446450
265. [superoxide dismutase]-serine/threonine phosphate + H2O = [superoxide dismutase]-serine/threonine + phosphate
   enzyme: protein-serine/threonine phosphatase (EC 3.1.3.16)
   note: natural substrates
   ids: BRENDA BS446451
266. [tau protein]-serine/threonine phosphate + H2O = [tau protein]-serine/threonine + phosphate
   enzyme: protein-serine/threonine phosphatase (EC 3.1.3.16)
   note: natural substrates
   ids: BRENDA BS446452
267. [trifunctional enzyme]-tyrosine phosphate + H2O = [trifunctional enzyme]-tyrosine + phosphate
   enzyme: protein-tyrosine-phosphatase (EC 3.1.3.48)
   note: natural substrates
   ids: BRENDA BS446453
268. [TsbR]-serine/threonine phosphate + H2O = [TsbR]-serine/threonine + phosphate
   enzyme: phosphoserine phosphatase (EC 3.1.3.3)
   note: natural substrates
   ids: BRENDA BS446454
269. [tubulin]-serine/threonine phosphate + H2O = [tubulin]-serine/threonine + phosphate
   enzyme: protein-serine/threonine phosphatase (EC 3.1.3.16)
   note: natural substrates
   ids: BRENDA BS446455
270. [YegI kinase]-serine/threonine phosphate + H2O = [YegI kinase]-serine/threonine + phosphate
   enzyme: protein-serine/threonine phosphatase (EC 3.1.3.16)
   note: natural substrates
   ids: BRENDA BS446456
271. [YezB]-serine/threonine phosphate + H2O = [YezB]-serine/threonine + phosphate
   enzyme: protein-serine/threonine phosphatase (EC 3.1.3.16)
   note: natural substrates
   ids: BRENDA BS446457
272. [myosin light-chain] phosphate + H2O = [myosin light-chain] + phosphate
   enzyme: protein-serine/threonine phosphatase (EC 3.1.3.16); [myosin-light-chain] phosphatase (EC 3.1.3.53)
   note: natural substrates, generic
   ids: BRENDA BR48155
273. (9E)-12-phosphonooxyoctadec-9-enoic acid + H2O = (9E)-12-hydroxyoctadec-9-enoic acid + phosphate
   enzyme: lipid-phosphate phosphatase (EC 3.1.3.76)
   note: natural substrates
   ids: BRENDA BS378368
274. (9Z)-12-phosphonooxyoctadec-9-enoic acid + H2O = (9Z)-12-hydroxyoctadec-9-enoic acid + phosphate
   enzyme: lipid-phosphate phosphatase (EC 3.1.3.76)
   note: natural substrates
   ids: BRENDA BS378369
275. 1D-myo-inositol 3,4,5-trisphosphate + H2O = 1D-myo-inositol 3,4-bisphosphate + phosphate
   enzyme: inositol-polyphosphate 5-phosphatase (EC 3.1.3.56)
   note: natural substrates
   ids: BRENDA BS429133
276. thiamine diphosphate + 2 H2O = thiamine + 2 phosphate
   enzyme: acid phosphatase (EC 3.1.3.2)
   note: natural substrates
   ids: BRENDA BS141374
277. ADP + 2 H2O = adenosine + 2 phosphate
   enzyme: acid phosphatase (EC 3.1.3.2); 5'-nucleotidase (EC 3.1.3.5)
   note: natural substrates
   ids: BRENDA BS73811
278. D-glycero-D-manno-heptose 1,7-bisphosphate + H2O = D-glycero-D-manno-heptose 1-phosphate + phosphate
   enzyme: D-glycero-beta-D-manno-heptose 1,7-bisphosphate 7-phosphatase (EC 3.1.3.82)
   note: natural substrates
   ids: BRENDA BS402580